Text mining of the figure suggests these Homo sapiens genes: RFC1, BRCA2, FANCD2, PSEN1, MTG1

Caption: Figure of TCA cycle and the abundance of its intermediate products. The circular line represents the TCA pathway map. The bar charts indicate the metabolites with significant differences in the TCA pathway among different treatment groups. The x-axis represents the groups, and the y-axis represents the metabolite abundance. a, b, means with no identical letters differ significantly (p < 0.01). Con = Control Group; PQQ4 = 4 mg/kg PQQ; PQQ8 = 8 mg/kg PQQ
Paper: Dietary Pyrroloquinoline Quinone Addition Alleviated Weaning Stress via Modulation of Gut Microbiota and Metabolic Profiles in Weaned Piglets. Haocheng Xu, et al. Animals (Basel). 2025 Sep;15(17). PMC12427187, F6
Pathway figure: Figure of TCA cycle and the abundance of its intermediate products
